Alkaloid degradation: steps and enzymes across species

Class: Alkaloid degradation. Curated in 1 organisms.

Members:
- Methylxanthine N1-demethylase NdmA (EC 1.14.13.178), 1 protein: caffeine + NADH + O2 + H(+) = theobromine + formaldehyde + NAD(+) + H2O; caffeine + NADPH + O2 + H(+) = theobromine + formaldehyde + NADP(+) + H2O; theophylline + NADH + O2 + H(+) = 3-methylxanthine + formaldehyde + NAD(+) + H2O; theophylline + NADPH + O2 + H(+) = 3-methylxanthine + formaldehyde + NADP(+) + H2O; 1,7-dimethylxanthine + NADH + O2 + H(+) = 7-methylxanthine + formaldehyde + NAD(+) + H2O; 1,7-dimethylxanthine + NADPH + O2 + H(+) = 7-methylxanthine + formaldehyde + NADP(+) + H2O
